# Thrombospondin 3 (gene THBS3, UniProt A7E3P4, BMDBP02779)

Organism: Bos taurus
Type: enzyme
General function: Involved in calcium ion binding

## Associated metabolites
Calcium